Organism: Homo sapiens

Subunits
Chromobox protein homolog 5 (CBX5, UniProt P45973). Component of heterochromatin that recognizes and binds histone H3 tails methylated at 'Lys-9' (H3K9me), leading to epigenetic repression. In contrast, it is excluded from chromatin when 'Tyr-41' of histone H3 is phosphorylated (H3Y41ph). Can interact with lamin-B receptor (LBR). This interaction can contribute to the association of the heterochromatin with the inner nuclear membrane. Involved in the formation of functional kinetochore through interaction with MIS12 complex proteins.
Methyl-CpG-binding domain protein 1 (MBD1, UniProt Q9UIS9). Transcriptional repressor that binds CpG islands in promoters where the DNA is methylated at position 5 of cytosine within CpG dinucleotides. Binding is abolished by the presence of 7-mG that is produced by DNA damage by methylmethanesulfonate (MMS). Acts as transcriptional repressor and plays a role in gene silencing by recruiting AFT7IP, which in turn recruits factors such as the histone methyltransferase SETDB1. Probably forms a complex with SETDB1 and ATF7IP that represses transcription and couples DNA methylation and histone 'Lys-9' trimethylation. Isoform 1 and isoform 2 can also repress transcription from unmethylated promoters
Histone-lysine N-methyltransferase SUV39H1 (SUV39H1, UniProt O43463), EC 2.1.1.43. Histone methyltransferase that specifically trimethylates 'Lys-9' of histone H3 using monomethylated H3 'Lys-9' as substrate. Also weakly methylates histone H1 (in vitro). H3 'Lys-9' trimethylation represents a specific tag for epigenetic transcriptional repression by recruiting HP1 (CBX1, CBX3 and/or CBX5) proteins to methylated histones. Mainly functions in heterochromatin regions, thereby playing a central role in the establishment of constitutive heterochromatin at pericentric and telomere regions. H3 'Lys-9' trimethylation is also required to direct DNA methylation at pericentric repeats. SUV39H1 is targeted to histone H3 via its interaction with RB1 and is involved in many processes, such as repression of MYOD1-stimulated differentiation, regulation of the control switch for exiting the cell cycle and entering differentiation, repression by the PML-RARA fusion protein, BMP-induced repression, repression of switch recombination to IgA and regulation of telomere length. Component of the eNoSC (energy-dependent nucleolar silencing) complex, a complex that mediates silencing of rDNA in response to intracellular energy status and acts by recruiting histone-modifying enzymes. The eNoSC complex is able to sense the energy status of cell: upon glucose starvation, elevation of NAD(+)/NADP(+) ratio activates SIRT1, leading to histone H3 deacetylation followed by dimethylation of H3 at 'Lys-9' (H3K9me2) by SUV39H1 and the formation of silent chromatin in the rDNA locus.

Enzyme or complex: MBD1-Suv39h1-HP1 complex